Organism: Pyrenophora tritici-repentis (strain Pt-1C-BFP) (Wheat tan spot fungus) (Drechslera tritici-repentis)

Sub-pathway: L-ornithine and N-acetyl-L-glutamate from L-glutamate and N(2)-acetyl-L-ornithine (cyclic)
Step 1 of 1: Arginine biosynthesis bifunctional protein ArgJ, mitochondrial, gene PTRG_01175, UniProt B2VVA8, EC 2.3.1.35, 2.3.1.1
  N(2)-acetyl-L-ornithine + L-glutamate = N-acetyl-L-glutamate + L-ornithine [RHEA:15349]
  L-glutamate + acetyl-CoA = N-acetyl-L-glutamate + CoA + H(+) [RHEA:24292]
  Location: Mitochondrion matrix
  Evidence for the pathway: by sequence model

Sub-pathway: N(2)-acetyl-L-ornithine from L-glutamate
Step 1 of 4: Arginine biosynthesis bifunctional protein ArgJ, mitochondrial, gene PTRG_01175, UniProt B2VVA8, EC 2.3.1.35, 2.3.1.1
  N(2)-acetyl-L-ornithine + L-glutamate = N-acetyl-L-glutamate + L-ornithine [RHEA:15349]
  L-glutamate + acetyl-CoA = N-acetyl-L-glutamate + CoA + H(+) [RHEA:24292]
  Location: Mitochondrion matrix
  Evidence for the pathway: by sequence model
Step 1 of 4: Amino-acid acetyltransferase, mitochondrial, gene arg2, UniProt B2WME0, EC 2.3.1.1
  L-glutamate + acetyl-CoA = N-acetyl-L-glutamate + CoA + H(+) [RHEA:24292]
  Location: Mitochondrion

Pathway: L-arginine biosynthesis (amino-acid biosynthesis) in Pyrenophora tritici-repentis (strain Pt-1C-BFP) (Wheat tan spot fungus) (Drechslera tritici-repentis).
